Pathway figure: Hypothetical schema of the effect of IL-26 on EGFR-TKI resistance
Paper: IL-26 mediates epidermal growth factor receptor-tyrosine kinase inhibitor resistance through endoplasmic reticulum stress signaling pathway in triple-negative breast cancer cells. Takumi Itoh, et al. Cell Death Dis. 2021 Jun;12(6):520. PMC8139965, F7
Automatic matches of the figure's words to Homo sapiens gene names (unchecked): EGF, EGFR, ATF3, ATF4, CXCL2, DDIT3, EPHA3

Caption: IL-26 activates AKT and JNK signaling of bypass pathway of EGFR-TKI via interaction with its newly identified IL-26 functional receptor EphA3, leading to suppression of EGFR-TKI-induced ER stress, which subsequently results in TNBC tumor survival and drug resistance. Moreover, production of ER stress-associated inflammatory cytokines/chemokines including IL-6, IL-8, and CXCL2 was enhanced following treatment with EGFR-TKI, leading to the recruitment of neutrophils in TME, which further promotes the inflammation and recruitment of other inflammatory cells such as T cells and macrophages.
